# PyrR regulon

Organism: Lactobacillus rhamnosus GG
Source: RegPrecise 3
Regulator type: RNA regulatory element
Size: 10 genes in 2 operons
Method: comparative genomics reconstruction; positions are relative to the first gene's start codon

Regulated operons:
Operon pyrG
  Element: TAATATACATTTTGG... at -118 (score 23.3)
  pyrG (LGG_02546): CTP synthase (EC 6.3.4.2)
Operon pyrR-pyrP-pyrB-pyrC-carA-carB-pyrD-pyrF-pyrE
  Element: AAGCACCTTTAACTA... at -466 (score 60.2)
  pyrR (LGG_01461): Uracil phosphoribosyltransferase (EC 2.4.2.9) / Pyrimidine operon regulatory protein PyrR
  pyrP (LGG_01460): Xanthine/uracil permease
  pyrB (LGG_01459): Aspartate carbamoyltransferase (EC 2.1.3.2)
  pyrC (LGG_01458): Dihydroorotase (EC 3.5.2.3)
  carA (LGG_01457): Carbamoyl-phosphate synthase small chain (EC 6.3.5.5)
  carB (LGG_01456): Carbamoyl-phosphate synthase large chain (EC 6.3.5.5)
  pyrD (LGG_01455): Dihydroorotate dehydrogenase, catalytic subunit (EC 1.3.3.1)
  pyrF (LGG_01454): Orotidine 5'-phosphate decarboxylase (EC 4.1.1.23)
  pyrE (LGG_01453): Orotate phosphoribosyltransferase (EC 2.4.2.10)

Biological process: Pyrimidine metabolism
Effector: PyrR
Regulator family: RF00515
Regulog: PyrR - Lactobacillaceae
